Organism: Pasteurellales
Source: RegPrecise 3
Regulator type: Transcription factor
Regulation mode: activator (repressor)
Genomes: Haemophilus influenzae Rd KW20 (10 genes); Mannheimia succiniciproducens MBEL55E (12 genes); Haemophilus somnus 2336 (10 genes); Haemophilus ducreyi 35000HP (10 genes); Pasteurella multocida subsp. multocida str. Pm70 (10 genes); Actinobacillus succinogenes 130Z (11 genes); Actinobacillus pleuropneumoniae serovar 7 str. AP76 (11 genes); Haemophilus parasuis SH0165 (3 genes); Aggregatibacter aphrophilus NJ8700 (11 genes)
Most common sites: ATTCCCGATACTTTCTCTCAAGTAT, ATAATTGACTAAATTAGTCAGATAT, ATTCCCGACTATGTTAGTCAGCTAT, ATAGTTGACTAATTTACTTGGTTAT, TTGGTTGAACGAATTAGTCGGTTAT, ATTCCTGATAATTTTACTCAAGTAT

Regulated gene orthologs, most conserved first:
- iscR (Iron-sulfur cluster regulator IscR): 9 of 9 genomes (HI0379, MS1727, HSM_0153, HD1080, PM0317, Asuc_0863, APP7_0990, HAPS_0052, NT05HA_1200)
- iscS (Cysteine desulfurase (EC 2.8.1.7), IscS subfamily): 9 of 9 genomes (HI0378, MS1726, HSM_0154, HD1082, PM0318, Asuc_0864, APP7_0989, HAPS_0053, NT05HA_1201)
- iscU (Iron-sulfur cluster assembly scaffold protein IscU): 9 of 9 genomes (HI0377, MS1724, HSM_0155, HD1083, PM0319, Asuc_0865, APP7_0988, HAPS_0054, NT05HA_1202)
- nfuA (NfuA Fe-S protein maturation): 8 of 9 genomes (HI0433, MS2232, HSM_0510, HD0378, PM1557, Asuc_0296, APP7_0151, NT05HA_1766)
- iscA (Iron binding protein IscA for iron-sulfur cluster assembly): 8 of 9 genomes (HI0376, MS1723, HSM_0156, HD1084, PM0320, Asuc_0866, APP7_0987, NT05HA_1203)
- hscB (Chaperone protein HscB): 8 of 9 genomes (HI0375, MS1722, HSM_0157, HD1085, PM0321, Asuc_0867, APP7_0986, NT05HA_1204)
- hscA (Chaperone protein HscA): 8 of 9 genomes (HI0373, MS1721, HSM_0158, HD1087, PM0322, Asuc_0868, APP7_0983, NT05HA_1205)
- fdx (ferredoxin, 2Fe-2S type, ISC system): 8 of 9 genomes (HI0372, MS1720, HSM_0159, HD1088, PM0323, Asuc_0869, APP7_0982, NT05HA_1206)
- yfhJ (putative Fe-S cluster assembly protein): 6 of 9 genomes (HI0371, MS1719, HD1089, Asuc_0870, APP7_0981, NT05HA_1207)
- erpA (ErpA, essential respiratory protein A / probable iron binding protein from the HesB_IscA_SufA family): 5 of 9 genomes (MS1307, HSM_1296, PM0458, Asuc_1030, NT05HA_0581)
- yacL (Conserved hypothetical protein): 5 of 9 genomes (MS1308, HSM_1295, PM0457, Asuc_1029, NT05HA_0580)
- DUF2625 (conserved hypothetical protein, DUF2625): 3 of 9 genomes (HI0374, HD1086, APP7_0984)
- MS1725 (Hypothetical protein): 1 of 9 genomes (MS1725)
- NT05HA_2059 (Conserved hypothetical protein): 1 of 9 genomes (APP7_0985)

Regulog: IscR - Pasteurellales
Biological process: Iron-sulfur cluster biogenesis
Effector: Iron-sulfur cluster redox state
Regulator family: Rrf2
